RSPO2 (Homo sapiens): relations recorded in Comparative Toxicogenomics Database
Gene-to-gene relations here were derived automatically, often by joining two papers through a shared chemical. They need not mean that one gene acts on the other.

RSPO2 has its expression controlled by NOG [PMID 27188386].
RSPO2 is affected by 3,3',5,5'-tetrabromobisphenol A [PMID 31326446]; 4,4'-sulfonyldiphenol [PMID 31601247]; Arsenic Trioxide [PMID 26705709]; Resveratrol [PMID 23557933]; Tetrachlorobisphenol A [PMID 31326446]; aflatoxin B1 [PMID 27153756, 32234424]; arsenite(3-) [PMID 23974009]; benzo[a]pyrene [PMID 22316170, 27195522, 27901495, 32234424]; cytarabine [PMID 21198554]; decabromodiphenyl ether [PMID 31326446]; dorsomorphin [PMID 27188386]; entinostat [PMID 26272509, 27188386]; fulvestrant [PMID 31601247]; iron dichloride [PMID 35984750]; malathion [PMID 37047231]; melphalan [PMID 22363485]; mercury dibromide [PMID 26272509, 27188386]; methylmercury chloride [PMID 23179753, 26272509, 28001369]; p-chloromercuribenzoic acid [PMID 26272509, 27188386]; panobinostat [PMID 26272509, 27188386]; paracetamol [PMID 22230336, 30723492]; phenylmercury acetate [PMID 26272509, 27188386]; trichostatin A [PMID 24935251, 26272509, 27188386]; valproic acid [PMID 23179753, 24383497, 24896083, 24935251, 26272509, 27188386 and 2 more]; vorinostat [PMID 26272509].